BMS 649
Mus musculus, Comparative Toxicogenomics Database, MeSH C462945

Interactions in context:
- [BMS 961 co-treated with BMS 649] results in decreased phosphorylation of AKT1 protein (PMID 16288212)
- [BMS 961 co-treated with BMS 649] results in increased phosphorylation of AKT1 protein (PMID 16288212)
- [BMS 961 co-treated with BMS 649] results in increased expression of PIK3R1 mRNA (PMID 16288212)
- [BMS 961 co-treated with BMS 649] results in increased expression of PIK3R1 protein (PMID 16288212)
